Reactions and enzymes of one metabolic pathway
- hydrogen:quinone oxidoreductase (EC 1.12.5.1): H2 + menaquinone = menaquinol
   note: natural substrates
   ids: KEGG R02965; MetaCyc 1.12.5.1-RXN,RXN0-5256,RXN0-7399; BRENDA BR36978
- no enzyme assigned: trimethylamine N-oxide + H+ + menaquinol = H2O + trimethylamine + menaquinone
   note: natural substrates
   ids: MetaCyc RXN0-5264
Gene names in square brackets are Swiss-Prot proteins with that EC number.

Pathway: hydrogen to trimethylamine N-oxide electron transfer (MetaCyc pathway; reactions matched in BKMS-react)